Methymycin
KEGG compound C11996

[Properties]
Formula: C25H43NO7
Exact mass: 469.3040
Mol weight: 469.61
Sequence: 0 Mtk  1 Mtd  2 Man  3 Mte  4 Mtk  5 Mtn
Type: PK
Organism: Streptomyces venezuelae
Gene: 0-2 pikA1 [UP:Q9ZGI5]; 3-4 pikA2 [UP:Q9ZGI4]; 5 pikA3 [UP:Q9ZGI3]

[Reactions]
10-Deoxymethymycin + 2 Reduced ferredoxin + Oxygen + 2 H+ <=> Methymycin + 2 Oxidized ferredoxin + H2O (R06463, EC 1.14.15.33)

[Pathways]
Biosynthesis of 12-, 14- and 16-membered macrolides (map00522)
Type I polyketide structures (map01052)
Metabolic pathways (map01100)
Biosynthesis of secondary metabolites (map01110)

[Modules]
Pikromycin/methymycin biosynthesis, methylmalonyl-CoA + malonyl-CoA => narbonolide/10-deoxymethynolide => pikromycin/methymycin (M00776)

[Classification]
Lipids > PK  Polyketides > PK04 Macrolides and lactone polyketides

[Cross-references]
CAS: 497-72-3
PubChem: 14157
ChEBI: 29630
LIPIDMAPS: LMPK04000037
PDB-CCD: MT9[PDBj]
J-GLOBAL: J39.491B
